sodium arsenite
Homo, Comparative Toxicogenomics Database, MeSH C017947

Effects on cell and tissue processes:
- sodium arsenite results in increased cell death, in Cell Line, Tumor (PMID 23724280)
